LINC00698 (Homo sapiens): relations recorded in Comparative Toxicogenomics Database
This database curates links between chemicals and genes. Its gene-to-gene pairs are inferred by rule, often only because both genes are linked to the same chemical, so the cited papers may not show a direct effect.

LINC00698 has its expression controlled by NOG [PMID 27188386].
LINC00698 is affected by acrylamide [PMID 32763439]; belinostat [PMID 26272509, 27188386]; benzo[a]pyrene [PMID 27901495]; bisphenol A [PMID 31601247]; dorsomorphin [PMID 27188386]; entinostat [PMID 26272509, 27188386]; panobinostat [PMID 26272509, 27188386]; valproic acid [PMID 24383497, 24935251, 25192806, 25979313, 28001369].